unm_tz214a (ZFIN:ZDB-GENE-070117-456)
GO-CAM causal activity model. Organism: Danio rerio.

Annotated activities:
- ZDB-GENE-070117-456 acts causally upstream of or within pronephros development [mutant phenotype: PMID 9007249]